Imipridones in targeting mitochondrial metabolism in cancer cells
Mechanisms of imipridones in targeting mitochondrial metabolism in cancer cells. Erin R Bonner, et al. Neuro Oncol. 2021 Apr;23(4):542-556. PMC8041338, F1

Anticancer mechanism of imipridones. Data from the existing literature indicates that imipridones exert their anticancer effects primarily by binding to and potently activating the mitochondrial Clp protease proteolytic subunit ClpP, causing ClpP to lose its dependence on the chaperone protein ClpX (Step 1). Hyper-active Clp protease then depletes its target substrates including components of the respiratory complex chain, most strongly complex I and II proteins (Step 2). In turn, OXPHOS is impaired and cellular ATP is depleted (Step 2). Mitochondrial structural damage and distress occurs, concomitant with the state of energy deprivation leading to integrated stress response (ISR) activation (Step 3). The ISR is relayed to the nucleus through an undefined mechanism, involving the typical (phospho-eIF2α-dependent) or atypical (phospho-eIF2α-independent) pathway. ISR activation causes global translational attenuation, including reduced levels of cyclin D1 leading to cell cycle arrest (Step 4A). In conditions of prolonged stress, ATF4 and CHOP are upregulated, and together these transcription factors increase the expression of their target genes including GADD34, which promotes further protein synthesis and stress (thus further activating the ISR); the TRAIL receptor DR5, which can promote TRAIL-mediated extrinsic cell death; and pro-apoptotic Bcl-2 family proteins, which promote the intrinsic, mitochondrial cell death program (Step 4B). Created with BioRender.com.

Candidate Homo sapiens genes, from OCR of the figure and alias matching: CLPP, CLPX, ATF4, BCL2, BAX
